Mechanisms of miR-218 inhibition of glucose metabolism
miR-218 inhibits glucose metabolism in non-small cell lung cancer via the NF-κB signaling pathway. Wenxian Tian, et al. Exp Ther Med. 2021 Feb;21(2):106. PMC7739860, Figure 4

Potential mechanisms of miR-218 inhibition of glucose metabolism. The inhibitory action of miR-218 on glucose metabolism was via reducing the levels of GLUT1 directly and also inactivating the NF-κB signaling pathway that affects membrane translocation or expression levels of the key enzymes involved in glucose metabolism indirectly. miR-218, microRNA-218; GLUT1, glucose ttransporter 1; HK2, hexokinase 2; PFK1, phosphofructokinase-1; G6PD, glucose-6-phosphate dehydrogenase; PPP, pentose phosphate pathway.

Candidate Homo sapiens genes, from OCR of the figure and alias matching: NFKB1, NFKB2, REL, RELA, RELB, PFKL, SLC2A1, HK2, G6PD
